Left side:
- L-aspartyl-tRNA(Asn): GENERIC:9677; reactive part 3'-O-adenylyl -L-aspartate group (CHEBI:78516)
- ATP [ATP(4−)]: CHEBI:30616; formula C10H12N5O13P3, charge -4; SMILES Nc1ncnc2c1ncn2[C@@H]1O[C@H](COP(=O)([O-])OP(=O)([O-])OP(=O)([O-])[O-])[C@@H](O)[C@H]1O
Right side:
- 4-phospho-L-aspartyl-tRNA(Asn): GENERIC:15033; reactive part 3'-(4-phosphooxy-L-aspartate)adenylyl group (CHEBI:142450)
- ADP [ADP(3−)]: CHEBI:456216; formula C10H12N5O10P2, charge -3; SMILES Nc1ncnc2c1ncn2[C@@H]1O[C@H](COP(=O)([O-])OP(=O)([O-])[O-])[C@@H](O)[C@H]1O
- H(+) [hydron]: CHEBI:15378; formula H, charge 1; SMILES [H+]
Reaction SMILES (left to right): *P(=O)([O-])OC[C@H]1O[C@@H](N2C=NC3=C2N=CN=C3N)[C@H](O)[C@@H]1OC(=O)[C@@H]([NH3+])CC(=O)[O-].NC1=NC=NC2=C1N=CN2[C@@H]1O[C@H](COP(=O)([O-])OP(=O)([O-])OP(=O)([O-])[O-])[C@@H](O)[C@H]1O>>*P(=O)([O-])OC[C@H]1O[C@@H](N2C=NC3=C2N=CN=C3N)[C@H](O)[C@@H]1OC(=O)[C@@H](N)CC(=O)OP(=O)([O-])[O-].NC1=NC=NC2=C1N=CN2[C@@H]1O[C@H](COP(=O)([O-])OP(=O)([O-])[O-])[C@@H](O)[C@H]1O.[H+]
Status: approved, chemically balanced.

- Polynucleobacter asymbioticus (strain DSM 18221 / CIP 109841 / QLW-P1DMWA-1) (Polynucleobacter necessarius subsp. asymbioticus): gatB, Aspartyl/glutamyl-tRNA(Asn/Gln) amidotransferase subunit B (A4T0G5; by sequence model)
- Prochlorococcus marinus (strain AS9601): gatB, Aspartyl/glutamyl-tRNA(Asn/Gln) amidotransferase subunit B (A2BNH6; by sequence model)
- Prochlorococcus marinus (strain MIT 9303): gatB, Aspartyl/glutamyl-tRNA(Asn/Gln) amidotransferase subunit B (A2CDJ8; by sequence model)
- Prochlorococcus marinus (strain MIT 9312): gatB, Aspartyl/glutamyl-tRNA(Asn/Gln) amidotransferase subunit B (Q31DD5; by sequence model)
- Prochlorococcus marinus (strain MIT 9313): gatB, Aspartyl/glutamyl-tRNA(Asn/Gln) amidotransferase subunit B (Q7TUK1; by sequence model)
- Prochlorococcus marinus (strain MIT 9515): gatB, Aspartyl/glutamyl-tRNA(Asn/Gln) amidotransferase subunit B (A2BU03; by sequence model)
- Prochlorococcus marinus (strain NATL1A): gatB, Aspartyl/glutamyl-tRNA(Asn/Gln) amidotransferase subunit B (A2BZG6; by sequence model)
- Prochlorococcus marinus (strain NATL2A): gatB, Aspartyl/glutamyl-tRNA(Asn/Gln) amidotransferase subunit B (Q46I09; by sequence model)
- Prochlorococcus marinus (strain SARG / CCMP1375 / SS120): gatB, Aspartyl/glutamyl-tRNA(Asn/Gln) amidotransferase subunit B (Q7VEG1; by sequence model)
- Prochlorococcus marinus subsp. pastoris (strain CCMP1986 / NIES-2087 / MED4): gatB, Aspartyl/glutamyl-tRNA(Asn/Gln) amidotransferase subunit B (Q7V3M7; by sequence model)
- Prosthecochloris aestuarii (strain DSM 271 / SK 413): gatB, Aspartyl/glutamyl-tRNA(Asn/Gln) amidotransferase subunit B (B4S5P3; by sequence model)
- Protochlamydia amoebophila (strain UWE25): gatB, Aspartyl/glutamyl-tRNA(Asn/Gln) amidotransferase subunit B (Q6MDF6; by sequence model)
- Pseudarthrobacter chlorophenolicus (strain ATCC 700700 / DSM 12829 / CIP 107037 / JCM 12360 / KCTC 9906 / NCIMB 13794 / A6) (Arthrobacter chlorophenolicus): gatB, Aspartyl/glutamyl-tRNA(Asn/Gln) amidotransferase subunit B (B8HFK2; by sequence model)
- Pseudomonas aeruginosa (strain ATCC 15692 / DSM 22644 / CIP 104116 / JCM 14847 / LMG 12228 / 1C / PRS 101 / PAO1): gatB, Aspartyl/glutamyl-tRNA(Asn/Gln) amidotransferase subunit B (Q9HVT7; by sequence model)
- Pseudomonas aeruginosa (strain LESB58): gatB, Aspartyl/glutamyl-tRNA(Asn/Gln) amidotransferase subunit B (B7V024; by sequence model)
- Pseudomonas aeruginosa (strain UCBPP-PA14): gatB, Aspartyl/glutamyl-tRNA(Asn/Gln) amidotransferase subunit B (Q02GV7; by sequence model)
- Pseudomonas entomophila (strain DSM 28517 / CCUG 61470 / CECT 7985 / L48): gatB, Aspartyl/glutamyl-tRNA(Asn/Gln) amidotransferase subunit B (Q1IED4; by sequence model)
- Pseudomonas fluorescens (strain ATCC BAA-477 / NRRL B-23932 / Pf-5): gatB, Aspartyl/glutamyl-tRNA(Asn/Gln) amidotransferase subunit B (Q4KIA9; by sequence model)
- Pseudomonas fluorescens (strain Pf0-1): gatB, Aspartyl/glutamyl-tRNA(Asn/Gln) amidotransferase subunit B (Q3KI28; by sequence model)
- Pseudomonas fluorescens (strain SBW25): gatB, Aspartyl/glutamyl-tRNA(Asn/Gln) amidotransferase subunit B (C3K6Y3; by sequence model)
- Pseudomonas paraeruginosa (strain DSM 24068 / PA7) (Pseudomonas aeruginosa (strain PA7)): gatB, Aspartyl/glutamyl-tRNA(Asn/Gln) amidotransferase subunit B (A6VBJ9; by sequence model)
- Pseudomonas putida (strain ATCC 47054 / DSM 6125 / CFBP 8728 / NCIMB 11950 / KT2440): gatB, Aspartyl/glutamyl-tRNA(Asn/Gln) amidotransferase subunit B (Q88PC0; by sequence model)
- Pseudomonas putida (strain ATCC 700007 / DSM 6899 / JCM 31910 / BCRC 17059 / LMG 24140 / F1): gatB, Aspartyl/glutamyl-tRNA(Asn/Gln) amidotransferase subunit B (A5VZ21; by sequence model)
- Pseudomonas putida (strain GB-1): gatB, Aspartyl/glutamyl-tRNA(Asn/Gln) amidotransferase subunit B (B0KQF9; by sequence model)
- Pseudomonas putida (strain W619): gatB, Aspartyl/glutamyl-tRNA(Asn/Gln) amidotransferase subunit B (B1JDP2; by sequence model)
- Pseudomonas savastanoi pv. phaseolicola (strain 1448A / Race 6) (Pseudomonas syringae pv. phaseolicola (strain 1448A / Race 6)): gatB, Aspartyl/glutamyl-tRNA(Asn/Gln) amidotransferase subunit B (Q48E91; by sequence model)
- Pseudomonas syringae pv. syringae (strain B728a): gatB, Aspartyl/glutamyl-tRNA(Asn/Gln) amidotransferase subunit B (Q4ZNS6; by sequence model)
- Pseudomonas syringae pv. tomato (strain ATCC BAA-871 / DC3000): gatB, Aspartyl/glutamyl-tRNA(Asn/Gln) amidotransferase subunit B (Q87WR8; by sequence model)
- Pseudothermotoga lettingae (strain ATCC BAA-301 / DSM 14385 / NBRC 107922 / TMO) (Thermotoga lettingae): gatB, Aspartyl/glutamyl-tRNA(Asn/Gln) amidotransferase subunit B (A8F5H5; by sequence model)
- Psychrobacter arcticus (strain DSM 17307 / VKM B-2377 / 273-4): gatB, Aspartyl/glutamyl-tRNA(Asn/Gln) amidotransferase subunit B (Q4FUG5; by sequence model)
- Psychrobacter cryohalolentis (strain ATCC BAA-1226 / DSM 17306 / VKM B-2378 / K5): gatB, Aspartyl/glutamyl-tRNA(Asn/Gln) amidotransferase subunit B (Q1QDJ5; by sequence model)
- Ralstonia nicotianae (strain ATCC BAA-1114 / GMI1000) (Ralstonia solanacearum): gatB, Aspartyl/glutamyl-tRNA(Asn/Gln) amidotransferase subunit B (Q8Y3C6; by sequence model)
- Ralstonia pickettii (strain 12J): gatB, Aspartyl/glutamyl-tRNA(Asn/Gln) amidotransferase subunit B (B2U7W0; by sequence model)
- Rhizobium etli (strain ATCC 51251 / DSM 11541 / JCM 21823 / NBRC 15573 / CFN 42): gatB, Aspartyl/glutamyl-tRNA(Asn/Gln) amidotransferase subunit B (Q2K933; by sequence model)
- Rhizobium etli (strain CIAT 652): gatB, Aspartyl/glutamyl-tRNA(Asn/Gln) amidotransferase subunit B (B3PXX8; by sequence model)
- Rhizobium johnstonii (strain DSM 114642 / LMG 32736 / 3841) (Rhizobium leguminosarum bv. viciae): gatB, Aspartyl/glutamyl-tRNA(Asn/Gln) amidotransferase subunit B (Q1MHI9; by sequence model)
- Rhizobium leguminosarum bv. trifolii (strain WSM2304): gatB, Aspartyl/glutamyl-tRNA(Asn/Gln) amidotransferase subunit B (B5ZMJ6; by sequence model)
- Rhizobium meliloti (strain 1021) (Ensifer meliloti) (Sinorhizobium meliloti): gatB, Aspartyl/glutamyl-tRNA(Asn/Gln) amidotransferase subunit B (Q92QK5; by sequence model)
- Rhizorhabdus wittichii (strain DSM 6014 / CCUG 31198 / JCM 15750 / NBRC 105917 / EY 4224 / RW1) (Sphingomonas wittichii): gatB, Aspartyl/glutamyl-tRNA(Asn/Gln) amidotransferase subunit B (A5V3U9; by sequence model)
- Rhodococcus erythropolis (strain PR4 / NBRC 100887): gatB, Aspartyl/glutamyl-tRNA(Asn/Gln) amidotransferase subunit B (C0ZXL3; by sequence model)
- Rhodococcus jostii (strain RHA1): gatB, Aspartyl/glutamyl-tRNA(Asn/Gln) amidotransferase subunit B (Q0S2I1; by sequence model)
- Rhodococcus opacus (strain B4): gatB, Aspartyl/glutamyl-tRNA(Asn/Gln) amidotransferase subunit B (C1B2L3; by sequence model)
- Rhodopirellula baltica (strain DSM 10527 / NCIMB 13988 / SH1): gatB, Aspartyl/glutamyl-tRNA(Asn/Gln) amidotransferase subunit B (Q7UK56; by sequence model)
- Rhodopseudomonas palustris (strain ATCC BAA-98 / CGA009): gatB, Aspartyl/glutamyl-tRNA(Asn/Gln) amidotransferase subunit B (P61347; by sequence model)
- Rhodopseudomonas palustris (strain BisA53): gatB, Aspartyl/glutamyl-tRNA(Asn/Gln) amidotransferase subunit B (Q07L96; by sequence model)
- Rhodopseudomonas palustris (strain BisB18): gatB, Aspartyl/glutamyl-tRNA(Asn/Gln) amidotransferase subunit B (Q215W3; by sequence model)
- Rhodopseudomonas palustris (strain BisB5): gatB, Aspartyl/glutamyl-tRNA(Asn/Gln) amidotransferase subunit B (Q135J9; by sequence model)
- Rhodopseudomonas palustris (strain HaA2): gatB, Aspartyl/glutamyl-tRNA(Asn/Gln) amidotransferase subunit B (Q2IXB5; by sequence model)
- Rhodospirillum centenum (strain ATCC 51521 / SW): gatB, Aspartyl/glutamyl-tRNA(Asn/Gln) amidotransferase subunit B (B6IPU4; by sequence model)
- Rhodospirillum rubrum (strain ATCC 11170 / ATH 1.1.1 / DSM 467 / LMG 4362 / NCIMB 8255 / S1): gatB, Aspartyl/glutamyl-tRNA(Asn/Gln) amidotransferase subunit B (Q2RPH5; by sequence model)
- Rickettsia africae (strain ESF-5): gatB, Aspartyl/glutamyl-tRNA(Asn/Gln) amidotransferase subunit B (C3PMI9; by sequence model)
- Rickettsia bellii (strain OSU 85-389): gatB, Aspartyl/glutamyl-tRNA(Asn/Gln) amidotransferase subunit B (A8GV45; by sequence model)
- Rickettsia bellii (strain RML369-C): gatB, Aspartyl/glutamyl-tRNA(Asn/Gln) amidotransferase subunit B (Q1RHE8; by sequence model)
- Rickettsia canadensis (strain McKiel): gatB, Aspartyl/glutamyl-tRNA(Asn/Gln) amidotransferase subunit B (A8EXM0; by sequence model)
- Rickettsia conorii (strain ATCC VR-613 / Malish 7): gatB, Aspartyl/glutamyl-tRNA(Asn/Gln) amidotransferase subunit B (Q92J76; by sequence model)
- Rickettsia felis (strain ATCC VR-1525 / URRWXCal2) (Rickettsia azadi): gatB, Aspartyl/glutamyl-tRNA(Asn/Gln) amidotransferase subunit B (Q4UKF0; by sequence model)
- Rickettsia peacockii (strain Rustic): gatB, Aspartyl/glutamyl-tRNA(Asn/Gln) amidotransferase subunit B (C4K0R5; by sequence model)
- Rickettsia prowazekii (strain Madrid E): gatB, Aspartyl/glutamyl-tRNA(Asn/Gln) amidotransferase subunit B (Q9ZE11; by sequence model)
- Rickettsia rickettsii (strain Iowa): gatB, Aspartyl/glutamyl-tRNA(Asn/Gln) amidotransferase subunit B (B0BWC2; by sequence model)
- Rickettsia rickettsii (strain Sheila Smith): gatB, Aspartyl/glutamyl-tRNA(Asn/Gln) amidotransferase subunit B (A8GQX6; by sequence model)
- Rickettsia typhi (strain ATCC VR-144 / Wilmington): gatB, Aspartyl/glutamyl-tRNA(Asn/Gln) amidotransferase subunit B (Q68XL7; by sequence model)
- Rippkaea orientalis (strain PCC 8801 / RF-1) (Cyanothece sp. (strain PCC 8801)): gatB, Aspartyl/glutamyl-tRNA(Asn/Gln) amidotransferase subunit B (B7K293; by sequence model)
- Roseiflexus castenholzii (strain DSM 13941 / HLO8): gatB, Aspartyl/glutamyl-tRNA(Asn/Gln) amidotransferase subunit B (A7NQY6; by sequence model)
- Roseiflexus sp. (strain RS-1): gatB, Aspartyl/glutamyl-tRNA(Asn/Gln) amidotransferase subunit B (A5USB5; by sequence model)
- Roseobacter denitrificans (strain ATCC 33942 / OCh 114) (Erythrobacter sp. (strain OCh 114)) (Roseobacter denitrificans): gatB, Aspartyl/glutamyl-tRNA(Asn/Gln) amidotransferase subunit B (Q163L1; by sequence model)
- Ruegeria pomeroyi (strain ATCC 700808 / DSM 15171 / DSS-3) (Silicibacter pomeroyi): gatB, Aspartyl/glutamyl-tRNA(Asn/Gln) amidotransferase subunit B (Q5LPK1; by sequence model)
- Ruegeria sp. (strain TM1040) (Silicibacter sp.): gatB, Aspartyl/glutamyl-tRNA(Asn/Gln) amidotransferase subunit B (Q1GIT2; by sequence model)
- Ruminiclostridium cellulolyticum (strain ATCC 35319 / DSM 5812 / JCM 6584 / H10) (Clostridium cellulolyticum): gatB, Aspartyl/glutamyl-tRNA(Asn/Gln) amidotransferase subunit B (B8I602; by sequence model)
- Ruthia magnifica subsp. Calyptogena magnifica: gatB, Aspartyl/glutamyl-tRNA(Asn/Gln) amidotransferase subunit B (A1AW14; by sequence model)
- Saccharolobus solfataricus (strain ATCC 35092 / DSM 1617 / JCM 11322 / P2) (Sulfolobus solfataricus): gatB, Aspartyl/glutamyl-tRNA(Asn/Gln) amidotransferase subunit B (Q980Q3; by sequence model)
- Saccharophagus degradans (strain 2-40 / ATCC 43961 / DSM 17024): gatB, Aspartyl/glutamyl-tRNA(Asn/Gln) amidotransferase subunit B (Q21FS7; by sequence model)
- Salinibacter ruber (strain DSM 13855 / M31): gatB, Aspartyl/glutamyl-tRNA(Asn/Gln) amidotransferase subunit B (Q2S1B9; by sequence model)
- Salinispora arenicola (strain CNS-205): gatB, Aspartyl/glutamyl-tRNA(Asn/Gln) amidotransferase subunit B (A8M5E7; by sequence model)
- Salinispora tropica (strain ATCC BAA-916 / DSM 44818 / JCM 13857 / NBRC 105044 / CNB-440): gatB, Aspartyl/glutamyl-tRNA(Asn/Gln) amidotransferase subunit B (A4X491; by sequence model)
- Shouchella clausii (strain KSM-K16) (Alkalihalobacillus clausii): gatB, Aspartyl/glutamyl-tRNA(Asn/Gln) amidotransferase subunit B (Q5WJ19; by sequence model)
- Sinorhizobium fredii (strain NBRC 101917 / NGR234): gatB, Aspartyl/glutamyl-tRNA(Asn/Gln) amidotransferase subunit B (C3MAA7; by sequence model)
- Sinorhizobium medicae (strain WSM419) (Ensifer medicae): gatB, Aspartyl/glutamyl-tRNA(Asn/Gln) amidotransferase subunit B (A6U821; by sequence model)
- Solidesulfovibrio magneticus (strain ATCC 700980 / DSM 13731 / RS-1) (Desulfovibrio magneticus): gatB, Aspartyl/glutamyl-tRNA(Asn/Gln) amidotransferase subunit B (C4XIR3; by sequence model)
- Staphylococcus aureus: gatB, Aspartyl/glutamyl-tRNA(Asn/Gln) amidotransferase subunit B (Q9RF06; by sequence model)
- Staphylococcus aureus (strain COL): gatB, Aspartyl/glutamyl-tRNA(Asn/Gln) amidotransferase subunit B (Q5HEM3; by sequence model)
- Staphylococcus aureus (strain JH1): gatB, Aspartyl/glutamyl-tRNA(Asn/Gln) amidotransferase subunit B (A6U304; by sequence model)
- Staphylococcus aureus (strain JH9): gatB, Aspartyl/glutamyl-tRNA(Asn/Gln) amidotransferase subunit B (A5IU66; by sequence model)
- Staphylococcus aureus (strain MRSA252): gatB, Aspartyl/glutamyl-tRNA(Asn/Gln) amidotransferase subunit B (Q6GFF8; by sequence model)
- Staphylococcus aureus (strain MSSA476): gatB, Aspartyl/glutamyl-tRNA(Asn/Gln) amidotransferase subunit B (Q6G834; by sequence model)
- Staphylococcus aureus (strain MW2): gatB, Aspartyl/glutamyl-tRNA(Asn/Gln) amidotransferase subunit B (P64202; by sequence model)
- Staphylococcus aureus (strain Mu3 / ATCC 700698): gatB, Aspartyl/glutamyl-tRNA(Asn/Gln) amidotransferase subunit B (A7X426; by sequence model)
- Staphylococcus aureus (strain Mu50 / ATCC 700699): gatB, Aspartyl/glutamyl-tRNA(Asn/Gln) amidotransferase subunit B (P64201; curator inference; PMID:16809541)
- Staphylococcus aureus (strain N315): gatB, Aspartyl/glutamyl-tRNA(Asn/Gln) amidotransferase subunit B (P99169; by sequence model)
- Staphylococcus aureus (strain NCTC 8325 / PS 47): gatB, Aspartyl/glutamyl-tRNA(Asn/Gln) amidotransferase subunit B (Q2FWZ0; by sequence model)
- Staphylococcus aureus (strain Newman): gatB, Aspartyl/glutamyl-tRNA(Asn/Gln) amidotransferase subunit B (A6QIC7; by sequence model)
- Staphylococcus aureus (strain USA300 / TCH1516): gatB, Aspartyl/glutamyl-tRNA(Asn/Gln) amidotransferase subunit B (A8Z2R3; by sequence model)
- Staphylococcus aureus (strain USA300): gatB, Aspartyl/glutamyl-tRNA(Asn/Gln) amidotransferase subunit B (Q2FFJ6; by sequence model)
- Staphylococcus aureus (strain bovine RF122 / ET3-1): gatB, Aspartyl/glutamyl-tRNA(Asn/Gln) amidotransferase subunit B (Q2YU27; by sequence model)
- Staphylococcus carnosus (strain TM300): gatB, Aspartyl/glutamyl-tRNA(Asn/Gln) amidotransferase subunit B (B9DMT7; by sequence model)
- Staphylococcus epidermidis (strain ATCC 12228 / FDA PCI 1200): gatB, Aspartyl/glutamyl-tRNA(Asn/Gln) amidotransferase subunit B (Q8CRU4; by sequence model)
- Staphylococcus epidermidis (strain ATCC 35984 / DSM 28319 / BCRC 17069 / CCUG 31568 / BM 3577 / RP62A): gatB, Aspartyl/glutamyl-tRNA(Asn/Gln) amidotransferase subunit B (Q5HN35; by sequence model)
- Staphylococcus haemolyticus (strain JCSC1435): gatB, Aspartyl/glutamyl-tRNA(Asn/Gln) amidotransferase subunit B (Q4L7L3; by sequence model)
- Staphylococcus saprophyticus subsp. saprophyticus (strain ATCC 15305 / DSM 20229 / NCIMB 8711 / NCTC 7292 / S-41): gatB, Aspartyl/glutamyl-tRNA(Asn/Gln) amidotransferase subunit B (Q49YU3; by sequence model)
- Staphylococcus sp: gatB, Aspartyl/glutamyl-tRNA(Asn/Gln) amidotransferase subunit B (Q45486; by sequence model)
- Streptococcus agalactiae serotype III (strain NEM316): gatB, Aspartyl/glutamyl-tRNA(Asn/Gln) amidotransferase subunit B (Q8E3P5; by sequence model)
- Streptococcus agalactiae serotype Ia (strain ATCC 27591 / A909 / CDC SS700): gatB, Aspartyl/glutamyl-tRNA(Asn/Gln) amidotransferase subunit B (Q3JZM2; by sequence model)
- Streptococcus agalactiae serotype V (strain ATCC BAA-611 / 2603 V/R): gatB, Aspartyl/glutamyl-tRNA(Asn/Gln) amidotransferase subunit B (Q8DY26; by sequence model)
- Streptococcus equi subsp. equi (strain 4047): gatB, Aspartyl/glutamyl-tRNA(Asn/Gln) amidotransferase subunit B (C0M7E9; by sequence model)
- Streptococcus equi subsp. zooepidemicus (strain H70): gatB, Aspartyl/glutamyl-tRNA(Asn/Gln) amidotransferase subunit B (C0ME96; by sequence model)
- Streptococcus equi subsp. zooepidemicus (strain MGCS10565): gatB, Aspartyl/glutamyl-tRNA(Asn/Gln) amidotransferase subunit B (B4U198; by sequence model)
- Streptococcus gordonii (strain Challis / ATCC 35105 / BCRC 15272 / CH1 / DL1 / V288): gatB, Aspartyl/glutamyl-tRNA(Asn/Gln) amidotransferase subunit B (A8AVE3; by sequence model)
- Streptococcus mutans serotype c (strain ATCC 700610 / UA159): gatB, Aspartyl/glutamyl-tRNA(Asn/Gln) amidotransferase subunit B (Q8DSG6; by sequence model)
- Streptococcus pneumoniae (strain 70585): gatB, Aspartyl/glutamyl-tRNA(Asn/Gln) amidotransferase subunit B (C1C5H1; by sequence model)
- Streptococcus pneumoniae (strain ATCC 700669 / Spain 23F-1): gatB, Aspartyl/glutamyl-tRNA(Asn/Gln) amidotransferase subunit B (B8ZLK0; by sequence model)
- Streptococcus pneumoniae (strain ATCC BAA-255 / R6): gatB, Aspartyl/glutamyl-tRNA(Asn/Gln) amidotransferase subunit B (Q8DR11; by sequence model)
- Streptococcus pneumoniae (strain CGSP14): gatB, Aspartyl/glutamyl-tRNA(Asn/Gln) amidotransferase subunit B (B2ILX7; by sequence model)
- Streptococcus pneumoniae (strain Hungary19A-6): gatB, Aspartyl/glutamyl-tRNA(Asn/Gln) amidotransferase subunit B (B1I9M7; by sequence model)
- Streptococcus pneumoniae (strain JJA): gatB, Aspartyl/glutamyl-tRNA(Asn/Gln) amidotransferase subunit B (C1CCJ9; by sequence model)
- Streptococcus pneumoniae (strain P1031): gatB, Aspartyl/glutamyl-tRNA(Asn/Gln) amidotransferase subunit B (C1CIT7; by sequence model)
- Streptococcus pneumoniae (strain Taiwan19F-14): gatB, Aspartyl/glutamyl-tRNA(Asn/Gln) amidotransferase subunit B (C1CPU6; by sequence model)
- Streptococcus pneumoniae serotype 19F (strain G54): gatB, Aspartyl/glutamyl-tRNA(Asn/Gln) amidotransferase subunit B (B5E1P6; by sequence model)
- Streptococcus pneumoniae serotype 2 (strain D39 / NCTC 7466): gatB, Aspartyl/glutamyl-tRNA(Asn/Gln) amidotransferase subunit B (Q04M42; by sequence model)
- Streptococcus pneumoniae serotype 4 (strain ATCC BAA-334 / TIGR4): gatB, Aspartyl/glutamyl-tRNA(Asn/Gln) amidotransferase subunit B (Q97SE7; by sequence model)
- Streptococcus pyogenes serotype M1: gatB, Aspartyl/glutamyl-tRNA(Asn/Gln) amidotransferase subunit B (Q99YC1; by sequence model)
- Streptococcus pyogenes serotype M12 (strain MGAS2096): gatB, Aspartyl/glutamyl-tRNA(Asn/Gln) amidotransferase subunit B (Q1JA75; by sequence model)
- Streptococcus pyogenes serotype M12 (strain MGAS9429): gatB, Aspartyl/glutamyl-tRNA(Asn/Gln) amidotransferase subunit B (Q1JKC8; by sequence model)
- Streptococcus pyogenes serotype M18 (strain MGAS8232): gatB, Aspartyl/glutamyl-tRNA(Asn/Gln) amidotransferase subunit B (Q8NZM1; by sequence model)
- Streptococcus pyogenes serotype M2 (strain MGAS10270): gatB, Aspartyl/glutamyl-tRNA(Asn/Gln) amidotransferase subunit B (Q1JFC0; by sequence model)
- Streptococcus pyogenes serotype M28 (strain MGAS6180): gatB, Aspartyl/glutamyl-tRNA(Asn/Gln) amidotransferase subunit B (Q48RQ5; by sequence model)
- Streptococcus pyogenes serotype M3 (strain ATCC BAA-595 / MGAS315): gatB, Aspartyl/glutamyl-tRNA(Asn/Gln) amidotransferase subunit B (P0DB26; by sequence model)
- Streptococcus pyogenes serotype M3 (strain SSI-1): gatB, Aspartyl/glutamyl-tRNA(Asn/Gln) amidotransferase subunit B (P0DB27; by sequence model)
- Streptococcus pyogenes serotype M4 (strain MGAS10750): gatB, Aspartyl/glutamyl-tRNA(Asn/Gln) amidotransferase subunit B (Q1J570; by sequence model)
- Streptococcus pyogenes serotype M49 (strain NZ131): gatB, Aspartyl/glutamyl-tRNA(Asn/Gln) amidotransferase subunit B (B5XHZ8; by sequence model)
- Streptococcus pyogenes serotype M5 (strain Manfredo): gatB, Aspartyl/glutamyl-tRNA(Asn/Gln) amidotransferase subunit B (A2RCV8; by sequence model)
- Streptococcus pyogenes serotype M6 (strain ATCC BAA-946 / MGAS10394): gatB, Aspartyl/glutamyl-tRNA(Asn/Gln) amidotransferase subunit B (Q5XAC8; by sequence model)
- Streptococcus sanguinis (strain SK36): gatB, Aspartyl/glutamyl-tRNA(Asn/Gln) amidotransferase subunit B (A3CLF9; by sequence model)
- Streptococcus suis (strain 05ZYH33): gatB, Aspartyl/glutamyl-tRNA(Asn/Gln) amidotransferase subunit B (A4VT84; by sequence model)
- Streptococcus suis (strain 98HAH33): gatB, Aspartyl/glutamyl-tRNA(Asn/Gln) amidotransferase subunit B (A4VZG6; by sequence model)
- Streptococcus thermophilus (strain ATCC BAA-250 / LMG 18311): gatB, Aspartyl/glutamyl-tRNA(Asn/Gln) amidotransferase subunit B (Q5M313; by sequence model)
- Streptococcus thermophilus (strain ATCC BAA-491 / LMD-9): gatB, Aspartyl/glutamyl-tRNA(Asn/Gln) amidotransferase subunit B (Q03J82; by sequence model)
- Streptococcus thermophilus (strain CNRZ 1066): gatB, Aspartyl/glutamyl-tRNA(Asn/Gln) amidotransferase subunit B (Q5LYF0; by sequence model)
- Streptococcus uberis (strain ATCC BAA-854 / 0140J): gatB, Aspartyl/glutamyl-tRNA(Asn/Gln) amidotransferase subunit B (B9DVG5; by sequence model)
- Streptomyces avermitilis (strain ATCC 31267 / DSM 46492 / JCM 5070 / NBRC 14893 / NCIMB 12804 / NRRL 8165 / MA-4680): gatB, Aspartyl/glutamyl-tRNA(Asn/Gln) amidotransferase subunit B (Q82JL2; by sequence model)
- Streptomyces coelicolor (strain ATCC BAA-471 / A3(2) / M145): gatB, Aspartyl/glutamyl-tRNA(Asn/Gln) amidotransferase subunit B (Q9Z578; by sequence model)
- Stutzerimonas stutzeri (strain A1501) (Pseudomonas stutzeri): gatB, Aspartyl/glutamyl-tRNA(Asn/Gln) amidotransferase subunit B (A4VIA8; by sequence model)
- Sulfolobus acidocaldarius (strain ATCC 33909 / DSM 639 / JCM 8929 / NBRC 15157 / NCIMB 11770): gatB, Aspartyl/glutamyl-tRNA(Asn/Gln) amidotransferase subunit B (Q4JAU9; by sequence model)
- Sulfurimonas denitrificans (strain ATCC 33889 / DSM 1251) (Thiomicrospira denitrificans (strain ATCC 33889 / DSM 1251)): gatB, Aspartyl/glutamyl-tRNA(Asn/Gln) amidotransferase subunit B (Q30QX0; by sequence model)
- Sulfurisphaera tokodaii (strain DSM 16993 / JCM 10545 / NBRC 100140 / 7) (Sulfolobus tokodaii): gatB, Aspartyl/glutamyl-tRNA(Asn/Gln) amidotransferase subunit B (Q975Z6; by sequence model)
- Sulfurovum sp. (strain NBC37-1): gatB, Aspartyl/glutamyl-tRNA(Asn/Gln) amidotransferase subunit B (A6QAM1; by sequence model)
- Symbiobacterium thermophilum (strain DSM 24528 / JCM 14929 / IAM 14863 / T): gatB, Aspartyl/glutamyl-tRNA(Asn/Gln) amidotransferase subunit B (Q67KJ3; by sequence model)
- Synechococcus elongatus (strain ATCC 33912 / PCC 7942 / FACHB-805) (Anacystis nidulans R2): gatB, Aspartyl/glutamyl-tRNA(Asn/Gln) amidotransferase subunit B (Q31S19; by sequence model)
- Synechococcus sp. (strain ATCC 27144 / PCC 6301 / SAUG 1402/1) (Anacystis nidulans): gatB, Aspartyl/glutamyl-tRNA(Asn/Gln) amidotransferase subunit B (Q5N294; by sequence model)
- Synechococcus sp. (strain CC9605): gatB, Aspartyl/glutamyl-tRNA(Asn/Gln) amidotransferase subunit B (Q3AGQ3; by sequence model)
- Synechococcus sp. (strain CC9902): gatB, Aspartyl/glutamyl-tRNA(Asn/Gln) amidotransferase subunit B (Q3AVV7; by sequence model)
- Synechococcus sp. (strain JA-2-3B'a(2-13)) (Cyanobacteria bacterium Yellowstone B-Prime): gatB, Aspartyl/glutamyl-tRNA(Asn/Gln) amidotransferase subunit B (Q2JNH3; by sequence model)
- Synechococcus sp. (strain JA-3-3Ab) (Cyanobacteria bacterium Yellowstone A-Prime): gatB, Aspartyl/glutamyl-tRNA(Asn/Gln) amidotransferase subunit B (Q2JXB3; by sequence model)
- Synechococcus sp. (strain WH7803): gatB, Aspartyl/glutamyl-tRNA(Asn/Gln) amidotransferase subunit B (A5GPE6; by sequence model)
- Synechocystis sp. (strain ATCC 27184 / PCC 6803 / Kazusa): gatB, Aspartyl/glutamyl-tRNA(Asn/Gln) amidotransferase subunit B (P74215; by sequence model)
- Syntrophotalea carbinolica (strain DSM 2380 / NBRC 103641 / GraBd1) (Pelobacter carbinolicus): gatB, Aspartyl/glutamyl-tRNA(Asn/Gln) amidotransferase subunit B (Q3A2J9; by sequence model)
- Syntrophus aciditrophicus (strain SB): gatB1, Aspartyl/glutamyl-tRNA(Asn/Gln) amidotransferase subunit B-1 (Q2LPY6; by sequence model); gatB2, Aspartyl/glutamyl-tRNA(Asn/Gln) amidotransferase subunit B-2 (Q2LXN0; by sequence model)
- Teredinibacter turnerae (strain ATCC 39867 / T7901): gatB, Aspartyl/glutamyl-tRNA(Asn/Gln) amidotransferase subunit B (C5BSY9; by sequence model)
- Thermoanaerobacter pseudethanolicus (strain ATCC 33223 / 39E) (Clostridium thermohydrosulfuricum): gatB, Aspartyl/glutamyl-tRNA(Asn/Gln) amidotransferase subunit B (B0KBN3; by sequence model)
- Thermoanaerobacter sp. (strain X514): gatB, Aspartyl/glutamyl-tRNA(Asn/Gln) amidotransferase subunit B (B0K3S4; by sequence model)
- Thermobifida fusca (strain YX): gatB, Aspartyl/glutamyl-tRNA(Asn/Gln) amidotransferase subunit B (Q47SC0; by sequence model)
- Thermodesulfovibrio yellowstonii (strain ATCC 51303 / DSM 11347 / YP87): gatB, Aspartyl/glutamyl-tRNA(Asn/Gln) amidotransferase subunit B (B5YL60; by sequence model)
- Thermomicrobium roseum (strain ATCC 27502 / DSM 5159 / P-2): gatB, Aspartyl/glutamyl-tRNA(Asn/Gln) amidotransferase subunit B (B9KZK4; by sequence model)
- Thermosipho africanus (strain TCF52B): gatB, Aspartyl/glutamyl-tRNA(Asn/Gln) amidotransferase subunit B (B7IHR3; by sequence model)
- Thermosipho melanesiensis (strain DSM 12029 / CIP 104789 / BI429): gatB, Aspartyl/glutamyl-tRNA(Asn/Gln) amidotransferase subunit B (A6LLK6; by sequence model)
- Thermosynechococcus vestitus (strain NIES-2133 / IAM M-273 / BP-1): gatB, Aspartyl/glutamyl-tRNA(Asn/Gln) amidotransferase subunit B (Q8DGC4; by sequence model)
- Thermotoga maritima (strain ATCC 43589 / DSM 3109 / JCM 10099 / NBRC 100826 / MSB8): gatB, Aspartyl/glutamyl-tRNA(Asn/Gln) amidotransferase subunit B (Q9X100; by sequence model)
- Thermotoga neapolitana (strain ATCC 49049 / DSM 4359 / NBRC 107923 / NS-E): gatB, Aspartyl/glutamyl-tRNA(Asn/Gln) amidotransferase subunit B (B9K942; by sequence model)
- Thermotoga petrophila (strain ATCC BAA-488 / DSM 13995 / JCM 10881 / RKU-1): gatB, Aspartyl/glutamyl-tRNA(Asn/Gln) amidotransferase subunit B (A5IMT3; by sequence model)
- Thermotoga sp. (strain RQ2): gatB, Aspartyl/glutamyl-tRNA(Asn/Gln) amidotransferase subunit B (B1LC74; by sequence model)
- Thermus thermophilus (strain ATCC 27634 / DSM 579 / HB8): gatB, Aspartyl/glutamyl-tRNA(Asn/Gln) amidotransferase subunit B (Q9LCX2; by sequence model)
- Thermus thermophilus (strain ATCC BAA-163 / DSM 7039 / HB27): gatB, Aspartyl/glutamyl-tRNA(Asn/Gln) amidotransferase subunit B (Q72H75; by sequence model)
- Thioalkalivibrio sulfidiphilus (strain HL-EbGR7): gatB, Aspartyl/glutamyl-tRNA(Asn/Gln) amidotransferase subunit B (B8GL96; by sequence model)
- Thiobacillus denitrificans (strain ATCC 25259 / T1): gatB, Aspartyl/glutamyl-tRNA(Asn/Gln) amidotransferase subunit B (Q3SM40; by sequence model)
- Treponema denticola (strain ATCC 35405 / DSM 14222 / CIP 103919 / JCM 8153 / KCTC 15104): gatB, Aspartyl/glutamyl-tRNA(Asn/Gln) amidotransferase subunit B (P61348; by sequence model)
- Treponema pallidum (strain DSM 117211 / Nichols): gatB, Aspartyl/glutamyl-tRNA(Asn/Gln) amidotransferase subunit B (O83984; by sequence model)
- Treponema pallidum subsp. pallidum (strain SS14): gatB, Aspartyl/glutamyl-tRNA(Asn/Gln) amidotransferase subunit B (B2S4Q8; by sequence model)
- Trichlorobacter lovleyi (strain ATCC BAA-1151 / DSM 17278 / SZ) (Geobacter lovleyi): gatB, Aspartyl/glutamyl-tRNA(Asn/Gln) amidotransferase subunit B (B3EA25; by sequence model)
- Trichodesmium erythraeum (strain IMS101): gatB, Aspartyl/glutamyl-tRNA(Asn/Gln) amidotransferase subunit B (Q10XY9; by sequence model)
- Trichormus variabilis (strain ATCC 29413 / PCC 7937) (Anabaena variabilis): gatB, Aspartyl/glutamyl-tRNA(Asn/Gln) amidotransferase subunit B (Q3M629; by sequence model)
- Tropheryma whipplei (strain TW08/27) (Whipple's bacillus): gatB, Aspartyl/glutamyl-tRNA(Asn/Gln) amidotransferase subunit B (Q83HX1; by sequence model)
- Tropheryma whipplei (strain Twist) (Whipple's bacillus): gatB, Aspartyl/glutamyl-tRNA(Asn/Gln) amidotransferase subunit B (Q83GA2; by sequence model)
- Ureaplasma parvum serovar 3 (strain ATCC 27815 / 27 / NCTC 11736): gatB, Aspartyl/glutamyl-tRNA(Asn/Gln) amidotransferase subunit B (B1AJI4; by sequence model)
- Ureaplasma parvum serovar 3 (strain ATCC 700970): gatB, Aspartyl/glutamyl-tRNA(Asn/Gln) amidotransferase subunit B (Q9PPU6; by sequence model)
- Ureaplasma urealyticum serovar 10 (strain ATCC 33699 / Western): gatB, Aspartyl/glutamyl-tRNA(Asn/Gln) amidotransferase subunit B (B5ZC51; by sequence model)
- Variovorax paradoxus (strain S110): gatB, Aspartyl/glutamyl-tRNA(Asn/Gln) amidotransferase subunit B (C5CY39; by sequence model)
- Vesicomyosocius okutanii subsp. Calyptogena okutanii (strain HA): gatB, Aspartyl/glutamyl-tRNA(Asn/Gln) amidotransferase subunit B (A5CX66; by sequence model)
- Wolbachia pipientis subsp. Culex pipiens (strain wPip): gatB, Aspartyl/glutamyl-tRNA(Asn/Gln) amidotransferase subunit B (B3CN64; by sequence model)
- Wolbachia pipientis wMel: gatB, Aspartyl/glutamyl-tRNA(Asn/Gln) amidotransferase subunit B (P61349; by sequence model)
- Wolbachia sp. subsp. Brugia malayi (strain TRS): gatB, Aspartyl/glutamyl-tRNA(Asn/Gln) amidotransferase subunit B (Q5GRT2; by sequence model)
- Wolbachia sp. subsp. Drosophila simulans (strain wRi): gatB, Aspartyl/glutamyl-tRNA(Asn/Gln) amidotransferase subunit B (C0R5B9; by sequence model)
- Wolinella succinogenes (strain ATCC 29543 / DSM 1740 / CCUG 13145 / JCM 31913 / LMG 7466 / NCTC 11488 / FDC 602W) (Vibrio succinogenes): gatB, Aspartyl/glutamyl-tRNA(Asn/Gln) amidotransferase subunit B (Q7M7Y2; by sequence model)
- Xanthobacter versatilis: gatB, Aspartyl/glutamyl-tRNA(Asn/Gln) amidotransferase subunit B (A7IMA9; by sequence model)
- Zymomonas mobilis subsp. mobilis (strain ATCC 31821 / ZM4 / CP4): gatB, Aspartyl/glutamyl-tRNA(Asn/Gln) amidotransferase subunit B (Q5NPF4; by sequence model)

Literature: PMID:11880622, PMID:19520089, PMID:11585842, PMID:16809541, PMID:10966471, PMID:9789001

These participants make up RHEA:57916: L-aspartyl-tRNA(Asn) + ATP = 4-phospho-L-aspartyl-tRNA(Asn) + ADP + H(+)
Comment: RHEA:57916 part of RHEA:14513 (part 3 of 3)
